MNXR205342: reaction in the MetaNetX namespace

Reaction: PMF [side 1] + calciol [side 1] = PMF [side 2] + calciol [side 2]
Mass and charge balanced. Transport between compartments.
Compounds:
- PMF (MNXM01; mnx:PMF), H, charge 1, SMILES [H+]
- calciol (MNXM1364326; chebi:28940), C27H44O, charge 0, SMILES C=C1CC[C@H](O)C/C1=C/C=C1\CCC[C@]2(C)[C@@H]([C@H](C)CCCC(C)C)CC[C@@H]12

The same reaction in each source database:
- VMH HMR_2116: h [cytosol] + calciol [cytosol] => h [mitochondrion] + calciol [mitochondrion]
